Variant: COX6A2 mutation
KEGG variant 1339v1, Homo sapiens
Type: Loss of function
Gene: COX6A2  cytochrome c oxidase subunit 6A2, mitochondrial precursor

[Variations]
- mutations; OmimVar: 602009

[Networks]
- Thermogenesis (nt06529)

[Diseases]
- Cytochrome c oxidase (COX) deficiency (H01368)

[References]
- Inoue M et al. COX6A2 variants cause a muscle-specific cytochrome c oxidase deficiency. Ann Neurol 86:193-202 (2019) doi:10.1002/ana.25517
